Characterised fungal biosynthetic genes: berkeleylactones (FunBGCs)

Organism: Penicillium turbatum NRRL 5630

Genes, in cluster order
- beklD (WBY61499.1): FAD-linked oxidoreductase BeklD

References: PMID 36524608